3-Dimethylallyl-4-hydroxybenzoate
KEGG compound C12458
Also called: 4-Hydroxy-3-prenylbenzoate

[Properties]
- Formula: C12H14O3
- Exact mass: 206.0943
- Mol weight: 206.24

[Reactions]
- 3-Dimethylallyl-4-hydroxymandelic acid + Oxygen <=> 3-Dimethylallyl-4-hydroxybenzoate + CO2 + H2O (R06759, EC 1.13.12.23)
- 3-Dimethylallyl-4-hydroxybenzaldehyde <=> 3-Dimethylallyl-4-hydroxybenzoate (R06763)
- 3-Amino-4,7-dihydroxy-8-chlorocoumarin + 3-Dimethylallyl-4-hydroxybenzoate <=> Chlorobiocic acid (R06776)
- ATP + 3-Dimethylallyl-4-hydroxybenzoate + 3-Amino-4,7-dihydroxycoumarin <=> AMP + Diphosphate + 8-Demethylnovobiocic acid (R10453, EC 6.3.1.15)

[Pathways]
- Novobiocin biosynthesis (map00401)
- Biosynthesis of secondary metabolites (map01110)

[Cross-references]
- PubChem: 582848
- ChEBI: 31111 74155
- J-GLOBAL: J438.852F
